AST1 (SGD:S000000165)
Organism: Saccharomyces cerevisiae S288C
Type: Gene Ontology causal activity model

Annotated activities:
- AST1 acts in protein targeting to membrane [genetic interaction: PMID 7822420]
- AST1 acts in protein transport into membrane raft [physical interaction: PMID 11739806]
- AST1 has no recorded molecular function [no data found: GO_REF:0000015]
Other statements:
- AST1 (located in Golgi apparatus) [direct assay: PMID 11739806]
- AST1 (located in late endosome) [direct assay: PMID 11739806]
- AST1 (located in membrane raft) [direct assay: PMID 11739806]
- AST1 (located in plasma membrane) [direct assay: PMID 11739806]